Organism: Pseudomonas fluorescens (strain SBW25)

Sub-pathway: N-carbamoylputrescine from agmatine
Step 1 of 1: Agmatine deiminase, gene aguA (PFLU_0293), UniProt C3K5U8, EC 3.5.3.12
  agmatine + H2O = N-carbamoylputrescine + NH4(+) [RHEA:18037]
  Evidence for the pathway: by sequence model

Pathway: putrescine biosynthesis via agmatine pathway (amine and polyamine biosynthesis) in Pseudomonas fluorescens (strain SBW25).
